CAT8 regulon (part 1 of 2)
Saccharomyces cerevisiae S288c, YEASTRACT+

Systematic name: YMR280C
Product: DNA-binding transcription factor CAT8
Targets: 3354 genes: 176 with DNA binding evidence, 3311 with expression evidence, 133 with both
Sign: positive means that the factor raises the gene's expression

EMSA (direct evidence; Roth 2001, PMID 11169757). Strain S288c. Genes bound (1):
MDH2

EMSA (direct evidence; Zaragoza 2001, PMID 11563983). Strain W303-1A. Condition: In vitro; interaction of protein extracts of cells grown overnight in YP medium containing 2% ethanol with UAS2 (upsteam activating sequence 2) of FBP1. Genes bound (1):
FBP1

ChIP (direct evidence; Tachibana 2007, PMID 17974563). Strain S288c. Condition: 0,05% glucose 6h. Genes bound (10):
ADY2, ATO3, ICL1, JEN1, FBP1, ADH2, MLS1, MDH2, PUT4, ACS1

ChIP (direct evidence; Han 2013, PMID 23733183). Strain S288c. Condition: Cells grown in ethanol medium for 15.5 h after shift from YPD. Genes bound (3):
ICL1, PCK1, FBP1

RT-PCR - wt vs mutant promoter sequence (direct evidence; Wang 2017, PMID 27770224). Strain S288c. Condition: grown in SD medium; inoculated in Phe medium with initial OD600 = 1.0. Genes positively regulated (2):
ARO10, ARO9

ChIP (direct evidence; Galello 2017, PMID 28812308). Strain SP1. Condition: Cells grown in glycerol-containing medium to an OD600 of 1. Genes bound (1):
TPK1

ChIP (direct evidence; PMID 35783377). Strain YS58. Condition: SC medium glc as carbon source. Genes bound (12):
AGP1, ARO10, ICL1, GAT1, ARO8, BAT2, GAP1, PCK1, FBP1, ADH2, MLS1, BAP2

ChIP (direct evidence; PMID 35783377). Strain YS58. Condition: SC medium glycerol as carbon source. Genes bound (12):
AGP1, ARO10, ICL1, GAT1, ARO8, BAT2, GAP1, PCK1, FBP1, ADH2, MLS1, BAP2

lacZ - wt vs mutant promoter sequence (direct evidence; Kratzer 1997, PMID 9427394). Strain S288c. Condition: SCD 0,2% glucose. Genes positively regulated (1):
ACS1

ChIP (direct evidence; Tachibana 2005, PMID 15743812). Strain S288c. Condition: Growth in glucose derepression conditions (0.05% glucose). Genes bound (42):
OM14, CIT2, YCR006C, ADY2, GDH2, DLD1, AHA1, DON1, ATO3, YDR535C, PRO3, ICL1, EPL1, YGR067C, HXT5, RGI2, RPL43B, HMS2, GAP1, ESL2, RNH203, TAG1, YLR255C, DIC1, FBP1,
RRN11, YMR194C-A, DCP2, MDH2, SHR5, PUT4, FAS2, PRM4, ODC1, TIM50, CIT3, TIF6, ARP7, VMA13, FUS3, ACH1, YBR051W

ChIP-exo (direct evidence; Holland 2019, PMID 30976803). Strain CEN.PK 113-5D. Condition: Cells were cultivated in chemostats in ethanol limited medium with a dilution rate of 0.1 h-1 at 30.C. Samples were collected after steady state was achieved for 48-60 h. Genes bound (122):
BEM1, OM14, CIT2, ADY2, GDH2, PRR2, DLD1, PAR32, SRF1, MDH3, OSH2, GAL3, SNQ2, PST1, IPT1, SCC2, CCT6, ADR1, ATO3, PRB1, GLY1, ANP1, HYP2, UBC8, YAT2,
ICL1, AGP3, EPL1, BUD27, MDJ1, TOS3, PYC1, PIL1, MEP1, RNR4, YAP1802, MPC3, RIE1, TDA3, RPL27A, HXT5, OM45, KGD1, VHR1, INO1, PRM10, RNR2, SFC1, BAT2, JEN1,
FAT3, SDH1, AVT3, HAP4, CWP2, CWP1, PCK1, TPO1, ISA1, KNS1, RNH203, IDP2, HAP1, YLR297W, ATG39, MRPL15, TMA10, CIS1, FBP1, HMG1, RRN11, CAT2, TRM12, CDC5, MIX17,
MSN2, SPG4, ILV2, NDE1, HOR7, ADH2, UBP15, YNL194C, DCP2, MLS1, LEU4, MET4, ACC1, TIM23, MDH2, TRM13, SHR5, ZEO1, RKI1, CRC1, YOR342C, GDH1, PRM4, GIP3, ISU1,
ODC1, RPS6A, LGE1, LEE1, CIT3, HAA1, EAF3, YME1, APL4, CSR2, ACS1, FLC2, YAT1, COR1, ECM13, ACH1, REG2, TIP1, HSP26, TEC1, SIP4, SPO24

ChIP-exo (direct evidence; Holland 2019, PMID 30976803). Strain CEN.PK 113-5D. Condition: Cells were cultivated in chemostats in respiratory glucose limited medium with a dilution rate of 0.1 h-1 at 30.C. Samples were collected after steady state was achieved for 48-60 h. Genes bound (92):
BEM1, OM14, CIT2, ADY2, GDH2, SRF1, GAL3, SNQ2, PST1, IPT1, SCC2, CCT6, ADR1, MTH1, ATO3, PRB1, GLY1, UBC8, YAT2, ICL1, AGP3, EPL1, BUD27, FRS2, MDJ1,
SIP2, TIP20, PYC1, RNR4, RIE1, TDA3, RPL27A, HXT5, OM45, KGD1, VHR1, INO1, PRM10, RNR2, SFC1, JEN1, FAT3, SDH1, AVT3, HAP4, CWP2, PCK1, TPO1, ISA1, KNS1,
RNH203, IDP2, YLR297W, ACO1, ATG39, MRPL15, FBP1, HMG1, CAT2, SPG4, NDE1, HOR7, ADH2, UBP15, DCP2, MLS1, MDH2, TRM13, SHR5, ZEO1, RKI1, CRC1, GDH1, PRM4, ODC1,
RPS6A, LGE1, LEE1, EAF3, YME1, APL4, CSR2, ACS1, FLC2, YAT1, ECM21, ECM13, ACH1, REG2, TEC1, SIP4, SPO24

ChIP-exo (direct evidence; Holland 2019, PMID 30976803). Strain CEN.PK 113-5D. Condition: Cells were cultivated in chemostats in anaerobic glucose limited medium with a dilution rate of 0.1 h-1 at 30.C. Samples were collected after steady state was achieved for 48-60 h. Genes bound (38):
OM14, CIT2, ADY2, BRE4, SRF1, CCT6, ADR1, YAT2, ICL1, SLX8, RPL23B, BUR6, ARO8, MSP1, SFC1, AIM29, PCK1, KNS1, COX19, IDP2, FBP1, HUG1, SML1, HOR7, DCP2,
MLS1, MDH2, TRM13, RKI1, YTM1, PRM4, APL4, CSR2, ACS1, FLC2, YAT1, SIP4, SPO24

ChIP-exo (direct evidence; Holland 2019, PMID 30976803). Strain CEN.PK 113-5D. Condition: Cells were cultivated in chemostats in nitrogen limited medium with a dilution rate of 0.1 h-1 at 30.C. Samples were collected after steady state was achieved for 48-60 h. Genes bound (37):
OM14, ADY2, GAL3, ADR1, ATO3, HYP2, ICL1, SAK1, AGP3, RPL29, UTP22, HIT1, SFC1, PCK1, MLH2, RNH203, IDP2, CIS1, FBP1, HOR7, DCP2, MLS1, MDH2, TRM13, RKI1,
CRC1, YTM1, PYK2, PRM4, CIT3, APL4, CSR2, YAT1, SIP4, CMC4, SLO1, SPO24

Northern blot - wt vs TF overexpression (indirect evidence; Rahner 1999, PMID 10540293). Strain S288c. Condition: SC medium; mid-log phase. Genes positively regulated (1):
ICL1

Northern blot - wt vs TF mutant (indirect evidence; Bojunga 1999, PMID 10628872). Strain CEN.PK2-1C. Condition: Cells grown in SC medium with 2% sodium acetate. Genes positively regulated (2):
JEN1, IDP2

Northern blot - wt vs TF mutant (indirect evidence; Bojunga 1999, PMID 10628872). Strain CEN.PK2-1C. Condition: Cells grown in SC medium with 3% ethanol. Genes positively regulated (2):
JEN1, IDP2

lacZ - wt vs TF mutant (indirect evidence; Bojunga 1999, PMID 10628872). Strain CEN.PK2-1C. Condition: Cells grown in SC medium with 3% ethanol. Genes positively regulated (2):
JEN1, IDP2

Northern blot - wt vs TF mutant (indirect evidence; Haurie 2001, PMID 11024040). Strain S288c. Condition: Diauxic shift; Cells cultivated in YNB growth medium and harvested after glucose exhaustion. Genes positively regulated (14):
CIT2, ADY2, DLD1, YAT2, CAT2, ADH2, MDH2, CRC1, PUT4, YAT1, ACH1, REG2, SIP4, SDH9

Microarray analysis - WT vs TF Deletion (indirect evidence; Haurie 2001, PMID 11024040). Strain FY5. Condition: Cultures were grown at 22 °C in a 500-ml Erlenmeyer flask containing 50 ml of supplemented minimal medium YNBS supplemented with 24 μg/ml of tyrosine to stimulate [35S] methionine incorporation. Genes positively regulated (21):
DLD1, STL1, YAT2, OSW7, CWC23, YGR067C, DAL81, TIM17, JEN1, CWP1, PCK1, IDP2, CAT2, MLS1, MDH2, CRC1, PUT4, ALD6, ACS1, ACH1, REG2

Northern blot - wt vs TF mutant (indirect evidence; Haurie 2001, PMID 11024040). Strain S288c. Condition: Stationary-phase cells; cells cultivated in YNB growth medium and harvested 10 minutes before glucose is exhausted from the growth medium. Genes positively regulated (5):
STL1, YGR067C, JEN1, IDP2, ALD6

Proteomics - wt vs TF mutant (indirect evidence; Haurie 2001, PMID 11024040). Strain S288c. Condition: Diauxic shift; Cells cultivated in YNB growth medium 25 minutes after glucose exhaustion. Genes positively regulated (6):
ICL1, SOR1, PCK1, FBP1, MLS1, ACS1

Microarray analysis - wt vs TF mutant (indirect evidence; Haurie 2001, PMID 11024040). Strain S288c. Condition: Diauxic shift; Cells cultivated in YNB growth medium 25 minutes after glucose exhaustion. Genes positively regulated (2):
SFC1, PRM4

Microarray analysis - WT vs TF Deletion (indirect evidence; Haurie 2001, PMID 11024040). Strain FY5. Condition: Cultures were grown at 22 °C in a 500-ml Erlenmeyer flask containing 50 ml of supplemented minimal medium YNBS supplemented with 24 μg/ml of tyrosine to stimulate [35S] methionine incorporation. Genes negatively regulated (1):
ATO2

lacZ - wt vs TF mutant (indirect evidence; Walther 2001, PMID 11495982). Strain S288c. Condition: Derepression conditions - yeast transformants were grown in selective medium under derepressing conditions (0·2% glucose+2% ethanol). Genes positively regulated (1):
ADH2

lacZ - wt vs TF mutant (indirect evidence; Zaragoza 2001, PMID 11563983). Strain W303-1A. Condition: Cells expressing FBP1-lacZ, UAS1-lacZ or UAS2-lacZ (upsteam activating sequences 1/2 of FBP1) grown in YP medium containing 2% ethanol. Genes positively regulated (1):
FBP1

lacZ - wt vs TF mutant (indirect evidence; Lodi 2002, PMID 11810259). Strain S288c. Condition: 2% ethanol. Genes positively regulated (1):
JEN1

lacZ - wt vs TF mutant (indirect evidence; Brons 2002, PMID 12125049). Strain S288c. Condition: growth in non-fermentable carbon source (lactate). Genes positively regulated (1):
HAP4

Microarray analysis - WT vs TF Deletion (indirect evidence; Young 2003, PMID 12676948). Strain TYY203. Condition: Yeast cultures were grown in synthetic (SM) or rich (YP) medium to OD 600 of 1.0. Genes negatively regulated (6):
PHO89, FMP45, ENA5, ENA2, ENA1, ZRT1

Microarray analysis - WT vs TF Deletion (indirect evidence; Young 2003, PMID 12676948). Strain TYY203. Condition: Yeast cultures were grown in synthetic (SM) or rich (YP) medium to OD 600 of 1.0. Genes positively regulated (29):
AGP1, ADY2, CTA1, ATO3, YAT2, ICL1, POX1, YGR067C, GUT1, IME1, SFC1, JEN1, FAT3, GAP1, PCK1, IDP2, FBP1, ALP1, YNL194C, CRC1, COT1, PRM4, ODC1, ICL2, CLB2,
CTR1, ACS1, REG2, SIP4

lacZ - wt vs TF mutant (indirect evidence; Tachibana 2005, PMID 15743812). Strain S288c. Condition: Growth in glucose derepression conditions (0.05% glucose). Genes positively regulated (2):
ADH2, ACS1

RT-PCR - wt vs TF mutant (indirect evidence; Biddick 2008, PMID 18197247). Strain S288c. Condition: Glucose starvation; Exponential cells cultivated in SM with 0.05% glucose. Genes positively regulated (12):
ADY2, ATO3, ICL1, POX1, JEN1, FOX2, FBP1, ADH2, MLS1, MDH2, FDH1, ACS1

RT-PCR - wt vs TF mutant (indirect evidence; Biddick 2008, PMID 18197247). Strain S288c. Condition: Glucose starvation; Exponential cells cultivated in SM with 0.05% glucose. Genes negatively regulated (4):
CTA1, SPG1, POT1, CYB2

Microarray analysis - WT vs TF Deletion (indirect evidence; Reimand 2010, PMID 20385592). Strain BY4741; S288C; R1158. Condition: Standard YPD conditions Dataset ewxtracted from The Longhorn Array Database (LAD). Transcription factor gene deletion. Genes negatively regulated (28):
PHO5, SWI5, MFA1, STE2, AGA2, LEU1, RSC1, LAM4, BAT1, BAR1, URA1, STE6, OAC1, GAS2, DIC1, YLR349W, URA4, ITT1, JNM1, SNZ2, YNL146W, RIB4, MDH2, YOR008C-A, YOR225W,
ISU2, YPL062W, YBR053C

Northern blot - wt vs TF mutant (indirect evidence; Abate 2012, PMID 22306658). Strain S288c. Condition: YPD medium - glucose derepression (0,05%). Genes positively regulated (1):
ADY2

RT-PCR - wt vs TF mutant (indirect evidence; Soontorngun 2012, PMID 22687600). Strain S288c. Condition: YEP medium + 2%glycerol exponential phase. Genes positively regulated (2):
PCK1, SIP4

RT-PCR - wt vs TF mutant (indirect evidence; Braun 2013, PMID 23207903). Strain S288c. Condition: YP + 0,05% glucose. Genes positively regulated (3):
FBP1, ADH2, ACS1

RT-PCR - wt vs TF mutant (indirect evidence; Watanabe 2013, PMID 24200791). Strain S288c. Condition: Grown in YPD medium for 7 days. Genes positively regulated (1):
ADH2

RT-PCR - wt vs TF mutant (indirect evidence; Gasmi 2014, PMID 25123508). Strain S288c. Condition: 0.2%Glucose+ 2% ethanol. Genes positively regulated (2):
SFC1, FBP1

lacZ - wt vs TF mutant (indirect evidence; Gasmi 2014, PMID 25123508). Strain S288c. Condition: 0.2%Glucose+ 2% ethanol. Genes positively regulated (1):
PCK1

RT-PCR - wt vs TF mutant (indirect evidence; Parua 2014, PMID 25355315). Strain S288c. Condition: YP medium + 0.05% glucose. Genes positively regulated (10):
ADY2, ICL1, JEN1, FOX2, FBP1, ADH2, MLS1, ALD4, ACS1, SIP4

RT-PCR - wt vs TF mutant (indirect evidence; Mehlgarten 2015, PMID 26440109). Strain S288c. Condition: Grown in glucose and shifted to 3% ethanol for two hours. Genes negatively regulated (3):
PGI1, MDH3, ADH2

RT-PCR - wt vs TF mutant (indirect evidence; Mehlgarten 2015, PMID 26440109). Strain S288c. Condition: Grown in glucose and shifted to 3% ethanol for two hours. Genes positively regulated (10):
CIT2, YAT2, ICL1, PCK1, FBP1, CAT2, MLS1, CRC1, ACS1, YAT1

RT-PCR - wt vs TF mutant (indirect evidence; Wierman 2017, PMID 28373292). Strain BY4741. Condition: SC medium -18h. Genes positively regulated (2):
ACS1, ACH1

RT-PCR - wt vs TF mutant (indirect evidence; Wierman 2017, PMID 28373292). Strain BY4741. Condition: SC medium with 0.5% glucose -18h. Genes positively regulated (2):
ACS1, ACH1

RT-PCR - wt vs TF mutant (indirect evidence; Galello 2017, PMID 28812308). Strain SP1. Condition: Cells grown in glucose-containing medium to an OD600 of 1. Genes positively regulated (4):
BCY1, TPK1, TPK3, TPK2

RT-PCR - wt vs TF mutant (indirect evidence; Galello 2017, PMID 28812308). Strain SP1. Condition: Cells grown in glycerol-containing medium to an OD600 of 1. Genes positively regulated (4):
BCY1, TPK1, TPK3, TPK2

RT-PCR - wt vs TF overexpression (indirect evidence; PMID 35783377). Strain YS58. Condition: SC medium glc as carbon source. Genes negatively regulated (7):
ARO4, AGP1, ARO10, GAT1, ARO2, ARO9, GAP1

RT-PCR - wt vs TF overexpression (indirect evidence; PMID 35783377). Strain YS58. Condition: SC medium glycerol as carbon source. Genes negatively regulated (2):
ARO4, ARO2

RT-PCR - wt vs TF overexpression (indirect evidence; PMID 35783377). Strain YS58. Condition: SC medium glycerol as carbon source. Genes positively regulated (14):
AGP1, ARO10, ICL1, GAT1, ARO9, SFC1, BAT2, GAP1, IDP2, ADH2, MLS1, MDH2, YAT1, SIP4

RT-PCR - wt vs TF overexpression (indirect evidence; PMID 35783377). Strain YS58. Condition: SC medium glc as carbon source. Genes positively regulated (8):
ICL1, SFC1, BAT2, IDP2, MLS1, MDH2, YAT1, SIP4

RT-PCR - wt vs TF mutant (indirect evidence; PMID 37249587). Strain YS58. Condition: SC1 medium 24h. Genes negatively regulated (3):
HXT7, HXT3, HXT4

RT-PCR - wt vs TF mutant (indirect evidence; PMID 37249587). Strain YS58. Condition: SC1 medium. Genes positively regulated (9):
PET117, COX13, COX4, QCR10, COX6, COX23, QCR8, CYC1, COX17

RT-PCR - wt vs TF overexpression (indirect evidence; PMID 37249587). Strain YS58. Condition: SC1 medium. Genes positively regulated (1):
HAP4

Beta-gal - wt vs TF mutant (indirect evidence; PMID 39336719). Strain BY4741. Condition: YNB Raffinose medium. Genes positively regulated (3):
PCK1, FBP1, YAT1

lacZ - wt vs TF mutant (indirect evidence; Rahner 1996, PMID 8710504). Strain JS91.15-23. Condition: SC medium 0.2% glucose. Genes positively regulated (3):
ICL1, FBP1, ADH2

Northern blot - wt vs TF mutant (indirect evidence; Randez-Gil 1997, PMID 9111319). Strain S288c. Genes regulated, sign not stated (1):
PCK1

lacZ - wt vs TF mutant (indirect evidence; Vincent 1998, PMID 9843506). Strain S288c. Condition: 2% glycerol 2% ethanol 5h30min. Genes positively regulated (2):
FBP1, SIP4

Microarray analysis - wt vs TF mutant (indirect evidence; Young 2003, PMID 12676948). Strain W303-1A. Condition: Yeast cells were grown in rich (YP) medium, log-phase. Genes positively regulated (46):
OM14, PGK1, YDL241W, GDH2, DLD1, HTB1, SAM2, UTR2, HMF1, RGI1, ADK2, SAP4, YGL188C, MNP1, INO1, ATP2, IBA57, SDH1, CWP1, MIC60, MEF1, TOS4, MSS51, COA4, TSL1,
TPP1, ADH2, MLS1, IDH1, HHF2, PBI2, MRPL50, MDH2, YSP3, LPX1, RKI1, PET123, TUF1, MSC6, FUM1, ALD6, AGC1, YME1, ACH1, AAC3, MRPL8

Microarray analysis - WT vs TF Deletion (indirect evidence; Reimand 2010, PMID 20385592). Strain BY4741; S288C; R1158. Condition: Standard YPD conditions Dataset ewxtracted from The Longhorn Array Database (LAD). Transcription factor gene deletion. Genes positively regulated (32):
HMLALPHA1, YCL065W, LEU2, MATALPHA1, NUR1, KNH1, HEH2, RRT13, PES4, DOC1, MTC3, MF(ALPHA)2, AIM17, NEM1, CSS1, YIL168W, YIL089W, SAG1, STE3, YKL177W, PTR2, AFB1, YLR041W, YLR302C, MET17,
AGA1, MCT1, MEK1, MF(ALPHA)1, OSH1, TIP1, YIL082W

RNA-seq analysis - WT vs TF Deletion (indirect evidence; PMID 37643155). Strain MEP. Condition: YPD,48h: Cells were grown in YP + 2% glucose (YPD) at 30°C, 200 rpm and mother cells were harvested 48h after estradiol addition (added at 2h post-inoculation). Genes positively regulated (1329):
SEO1, YAL064W-B, FLO9, VID24, AIM3, RAD16, TPS1, ATG14, YBR138C, ATG42, RTC2, YSW1, TBS1, SLI15, AMN1, CDC28, SSE2, DTR1, SMP1, YPC1, DER1, COS111, LDH1, DUR12, SDS24,
PCS60, TDP1, YBR225W, OM14, PRP5, THI2, VVS1, SPO23, RIB5, SHG1, SDH8, BIT2, SAF1, YBR284W, SUL1, PCA1, MAL33, MAL31, MAL32, COS2, GEX1, PEX34, KAR4, KTA1, SPS22,
YCL042W, GLK1, GID7, ATG22, GRX1, MXR2, FUS1, HBN1, FRM2, AGP1, YCL021W-A, LEU2, YCR001W, ADY2, SRD1, PET18, YCR025C, NPP1, RBK1, MATALPHA2, TVS1, ATG15, SSK22, FUB1, PTC6,
KIN82, HMRA1, GIT1, YCR099C, EMA35, YCR101C, COS7, MPH2, SOR2, HXT15, THI13, AAD4, YDL241W, ADY3, GUD1, GYP7, PTP1, HBT1, RRI1, GDH2, PRR2, UGA4, YDL199C, ASF2, YDL186W,
MRX19, INH1, UGA3, UGX2, ATG9, CRD1, SCM3, RGT2, STF1, PCL2, HEM25, IWR1, YDL114W, ATG20, TMA17, DUN1, UBX3, NUR1, NDE2, MRK1, YET3, RAD59, YDL057W, MCH1, MRX9,
RTK1, DIA3, GPD1, GPM2, RPN4, GRX6, YDL009C, NTH1, RCR2, ATG31, YDR042C, NRG1, PST1, YOS9, TGL2, UBC5, YDR061W, OCA6, FMP16, SED1, AFR1, SLU7, KIN1, YDR124W, ECM18,
SWF1, MRX16, MTQ2, CTH1, CWC15, HSP42, ARG82, UBC1, SDH4, HST4, VPS64, COQ4, AHA1, ADR1, SPR28, CRF1, COX20, AMD2, TRS23, YDR248C, MET32, CHL4, RMD5, HSP78, YAP6,
EXG2, YDR262W, DIN7, DON1, MTH1, ZIP1, INM2, SSD1, GIC2, PIB1, IPK1, HIM1, YFT2, TIM11, UBX5, ATP22, CNL1, GGA1, MOR1, PHO92, RGA2, SDH6, MUS81, CIN10, IAT4,
DIT2, DIT1, DFM1, PPZ2, SSN2, PPN1, PRP3, PEX29, VPS60, PAC11, PKH1, LPP1, SPS2, SPS1, SNA2, QCR7, HSP31, STL1, IRC4, YDR541C, YRF1-1, YEL073C, RMD6, DSF1, HPA3,
PRB1, SOM1, HHY1, SDD1, YEF1, CYC7, YEL023C, UBC8, VAB2, FMP52, HEM14, FAA2, YAT2, ZRG8, EDC2, HVG1, MEI4, ACA1, SPO73, PIC2, ICL1, RRT13, ARG56, MRX1, YER079W,
SER3, YER084W, LDM1, MET6, RAD51, SHC1, UBP9, AST2, SSA4, MAM1, AVT6, DSE1, YER138W-A, MAG1, UBP5, YER158C, BUR6, GCG1, BCK2, TMT1, DMC1, FMP10, TOG1, PUG1, YER187W,
YRF1-2, YFL068W, YFL067W, COS4, DDI3, SNZ3, THI5, AGP3, AQY3, ZNF1, YFL051C, LAM5, YFL040W, RIM15, AGX1, EPL1, GAT1, YFL019C, MDJ1, YFL015C, YFL012W, HXT10, AUA1, MSH4, YPI1,
DCV1, GSY1, AIP5, IGD1, YFR018C, FAB1, ROG3, PES4, ULI1, MET10, RRT5, QCR6, BNA6, KGD4, YFR054C, YFR057W, COS12, YGL262W, YGL260W, YPS5, YGL258W-A, VEL1, HFM1, RMR1, PDE1,
VID30, SIP2, POX1, COX4, YGL185C, STR3, MND1, ATG1, SPO74, CUP2, YRB30, RAD54, AMS1, YGL138C, CWC23, MET13, MON1, GPG1, VPS73, USE1, TOS8, MMS2, YGL081W, PKP2, PRM8,
ALG13, RIM8, PNC1, AGA2, SCW11, ALK1, BIL2, MPO1, PMC1, STF2, SNU71, MSB2, MTL1, GSC2, YGR039W, KSS1, BUD9, NQM1, RME1, YGR045C, UFD1, SCM4, YGR050C, MCO32, SPR3,
GID10, YGR067C, ROM1, TWF1, PDC6, DBF2, TPC1, ASK10, GTF1, CLD1, SHY1, MEP1, YGR127W, FHN1, PEX4, VPS62, BTN2, SKN1, THI4, ECL1, GPC1, RSR1, YGR153W, RTS3, PEX35,
CBP4, QCR9, CRH1, XKS1, SNG1, RTA1, HSV2, AZR1, AMA1, BNS1, SPG1, YGR237C, PEX21, MPC3, LSC2, RIE1, GND2, HUA1, YGR273C, IMA1, MAL13, MAL11, MAL12, COS6, YRF1-3,
YHL050C, COS8, ECM34, MUP3, VMR1, SNF6, RIM4, SPO11, AIM17, APM2, DUR3, QCR10, NEM1, GPA1, STP2, ARG4, MYO1, YHI9, SLT2, PUT2, DOG2, DOG1, CUP1-1, CUP1-2, PCL5,
PPE1, SAE3, KSP1, HXT5, PAL2, YHR112C, NDT80, ANS1, YHR138C, YHR140W, CHS7, DSE2, SPO12, LIN1, REC104, PEX18, ATG7, FMO1, YHR180W, SSP1, PFS1, MDM31, SMN1, CRG1, YHR219W,
PAU14, VTH1, CSS1, SOA1, YIL165C, POT1, GUT2, ATG32, NDC80, TPM2, OM45, PRM5, HIS5, HOS4, YIL108W, PFK26, MOB1, XBP1, SGA1, FYV10, YIL089W, RCI37, HOP1, RNR3, FIS1,
YIL055C, PCL7, DFG10, PIG2, PKP1, YKE4, VID28, BAR1, YIA6, EGH1, VLD1, RPR2, YIR016W, MET28, DAL1, DAL4, DAL2, DAL7, DAL3, LYS1, IRC24, YPS6, PAU15, YIR042C, YJL225C,
HXT9, MBB1, KRE9, TOH1, ASG7, TPK1, YJL163C, FMP33, PIR5, HSP150, FAR1, FBP26, INO1, SNA3, DAS1, ROQ1, IRC9, YAK1, GLG2, YJL132W, AIM23, NCA3, PRM10, YJL107C, IME2,
SET4, GSM1, MEF2, LSB6, CHS6, MAD3, SAG1, MHO1, PEX39, BNA1, HUL4, MLO127, RAD7, OPI3, BNA2, EAF6, SFC1, YJR096W, YUH1, LIH1, CPA2, YMR1, YJR115W, STR2, DAN4,
PGU1, YJR154W, AAD10, THI11, HXT16, SOR1, MPH3, COS5, YKL222C, MCH2, FRE2, SRY1, JEN1, URA1, STE6, CBT1, MNN4, SDS22, PXA2, FAT3, STE3, NNK1, PIR3, YKL162C, KDX1,
RCN1, NNR2, MCR1, SDH1, MRP8, SDH3, RCI50, MYO3, SSH4, DGR2, YKL107W, GFA1, APE1, YKL102C, MTC2, YKL097C, MBR1, YKL091C, SRX1, OSI1, YKL070W, YET1, CSE4, VPS24, AIM26,
MAE1, SKA1, ATP7, MET14, FOX2, PRY2, DAL80, GAP1, PLN1, FMP46, GLG1, KTR2, CCP1, GPT2, MET1, YKR075C, ECM4, SRL3, ESL2, PCK1, UBP11, SKG1, SIR1, FLO10, VBA5,
GEX2, YLL067C, YLL066C, AYT1, GTT2, JLP1, YLL056C, FRE6, LDB18, RNP1, SDH2, UBI4, FRA1, ISA1, HSP104, KNS1, YLR001C, NSE1, LOT6, YLR012C, SNF7, PAU23, COX12, AFB1, NFG1,
STU2, YLR046C, MLO50, OSW2, MNL2, XYL2, LAM6, EMP46, GAL2, RAX2, SUL2, NYV1, ICT1, APC9, SRN2, YPS1, YPS3, YLR122C, PDC5, SLX4, TIS11, PUT1, GID11, PCD1, ASP3-1,
ASP3-2, ASP3-3, YLR159W, ASP3-4, PUS5, UPS2, APS1, TAG1, IDP2, RFX1, YLR177W, TFS1, ATG26, MMR1, NCW2, PBA1, COQ9, HMX1, ENT2, HRD3, PNP1, CLB4, ATG38, CRR1, CPR6,
IFH1, YLR225C, ADY4, EST1, TOP3, FAR10, VPS34, CSC1, IRC20, RCK2, SSP120, SYM1, NDL1, YLR257W, GSY2, LCB5, RED1, BOP2, DCS1, CMG1, PIG1, SMD2, RSO55, PUT7, CTS1,
GUF1, COQ11, ATP14, YLR297W, YHC1, ECM38, MET17, UBC12, CDA1, CDA2, IMH1, ATG39, SPH1, TAD3, EST2, PEX30, YLR326W, TMA10, REC102, JIP3, MID2, SPO77, GAS2, YLR345W, ORM2,
NIT3, LUG1, BUD8, ATG33, VPS38, DCR2, STE11, MDM30, SSQ1, ARC18, PSY3, FBP1, CTF3, REH1, CCW14, ART10, BLS1, CTR3, PUN1, VPS36, URA4, ATG17, TUS1, SEN1, ATG23,
CNA1, DIF1, CAR2, ECM7, SST2, RIF2, YLR456W, NBP1, YLR460C, YLR462W, YRF1-4, YRF1-5, YML133C, COS3, YML122C, NDI1, YML119W, NGL3, NAB6, TSL1, RPM2, AIM33, YML083C, COG8, SMA2,
HUG1, CMP2, CYB2, YML053C, GAL80, PRM6, CAT2, SRC1, YMR007W, PLB1, PEX9, FMS1, RSF1, YET2, ARA2, FAR3, STB2, AAC1, ARG7, AVO2, YMR084W, YMR085W, SNZ1, SRT1, YMR103C,
YPK2, SPG4, HFD1, YMR114C, ASI1, NCW1, EPO1, JLP2, GID8, RIM11, SIP5, YMR141C, FDO1, LDO45, YMR155W, ATG16, CVM1, ALD2, DDR48, PAI3, SIP18, CTL1, YMR181C, ADD37, SPG5,
YMR196W, VTI1, ROT1, RAD14, YMR206W, FUS2, ADG3, COA6, YMR253C, COX7, URA10, CAT8, YKU70, DYN3, YME2, UBP15, GLC8, DIA1, YMR316C-A, SNO4, ERR3, PAU19, YRF1-6, COS1, DDI2,
SNO2, SNZ2, THI12, HXT14, BXI1, RIM21, MSB3, WSC2, PRM1, MET2, GOR1, ALP1, IST1, ATG2, JJJ1, ATG4, YNL208W, SPS19, NNR1, SLZ1, YNL195C, YNL194C, APC1, IGO1, MEP2,
EAF7, FYV6, TEP1, ESBP6, MLS1, YNL115C, APP1, YPT53, YNL092W, NST1, YNL058C, YNL046W, YNL034W, YNL018C, PBI2, HEF3, SPO1, YNL011C, IDP3, SIS1, PET8, CIT1, ATO2, ATG3, AGA1,
BIO5, BIO4, BIO3, MNT4, YNR064C, YNR065C, YNR066C, DSE4, YNR068C, BSC5, PDR18, YNR071C, MAN2, PAU6, AAD15, BDS1, YOL162W, YOL160W, YOL159C-A, CSS3, IMA2, HXT11, ZPS1, PEX11, RIB4,
GAS4, YOL131W, MDH2, MCH4, YOL118C, RRI2, PTH4, SKM1, MSB4, INO4, NDJ1, PKH2, SPO21, PHM7, ATG34, ATG19, MAM3, ARG1, THI20, PSH1, AIM39, DDR2, RRT8, LDS2, NTG2,
OPI10, GAS5, LAG2, CMK2, IRC10, PLB3, YSP3, YOR019W, HST3, SHE4, PEP12, GLO4, IRC23, TMC1, VHS3, YNG1, CYT1, VPS21, YOR097C, CRC1, PIN2, YOR105W, AZF1, AFI1, BAG7,
ATG40, ISN1, DCS2, MPC54, DCI1, GSP2, YOR186W, SPR1, PEX27, PTP2, SPR2, AIM41, RCN2, HER1, HES1, DGA1, OSW1, TPO4, RDL1, YOR289W, YOR292C, MCH5, COT1, YOR338W, YOR343C,
PYK2, PUT4, YOR365C, GDH1, RDR1, YOR385W, PHR1, YOR387C, YOR389W, HSP33, ERR1, YRF1-7, HSP32, YPL277C, PBI1, ATP15, YPL264C, THI21, ATG41, YPL247C, IQG1, HSP82, USV1, YPL229W, GRE1,
FMP40, FLC1, PCL8, THI6, LEA1, PGC1, TPK2, OXR1, MF(ALPHA)1, TRE1, OYE3, DAP1, MRX4, SET6, MLH3, SVS1, PET20, PRM4, KIP2, PEP4, RRD2, PPT2, FRK1, ODC1, SPO19,
SPC29, RNY1, DBP1, YPL113C, CAR1, GDE1, CQD1, DPC25, RLM1, YPL088W, MUK1, HTC1, MFM1, LCL1, LEE1, OAZ1, SRL4, SMA1, RMI1, HST2, AEP3, SNF8, CIT3, YPR003C, HAL1,
ICL2, REC8, YPR014C, YPR015C, RLF2, ATH1, CSR2, TIP41, ATG11, JID1, OPY2, YPR078C, MRL1, GRS2, ASR1, RDS3, TMH18, RGC1, CLB2, YPR127W, MSS18, MEP3, TAZ1, ASN1, YPR148C,
SUE1, PIN3, CUR1, MET16, GDB1, ATG13, QCR2, AQY1, HPA2, YPR195C, YPR196W, ARR2, HED1, SNR83, SNR86, GDH3, BDH1, ACS1, FLC2, YAL037W, FUN19, FRT2, LDS1, PSK1, NTG1,
FUN14, KIN3, PAU7, UIP3, PRM9, YAT1, FLO1, YAR068W, YBL113C, ECM21, BNA4, MRX3, SCS22, ATG8, SSA3, PRX1, IAI11, MOH1, RRT1, ECM13, FUI1, PRE7, YBL029C-A, YBL029W, FUS3,
